cryaa (ZFIN:ZDB-GENE-020508-1)
Organism: Danio rerio
Type: Gene Ontology causal activity model

Annotated activities:
- cryaa acts causally upstream of or within visual perception [PMID 11925526]
- cryaa acts causally upstream of or within lens development in camera-type eye [PMID 26149094]
- cryaa acts causally upstream of or within eye development [PMID 16728471]
- cryaa has structural constituent of eye lens [PMID 11925526]
- cryaa has unfolded protein holdase activity [PMID 15692462]